# nocardicin-A epimerase
KEGG reaction R03073
Also called: isonocardicin-A epimerase

Equation
Isonocardicin A <=> Nocardicin A

Compounds
  Isonocardicin A (C00927, C23H24N4O9)
  Nocardicin A (C01941, C23H24N4O9)

Substrate-product pairs
  Isonocardicin A / Nocardicin A (RC00302)

Pathways
  Monobactam biosynthesis (map00261)
  Metabolic pathways (map01100)
  Biosynthesis of secondary metabolites (map01110)

Modules
  Nocardicin A biosynthesis, L-pHPG + arginine + serine => nocardicin A (M00736)

Enzymes
  nocardicin A epimerase (EC 5.1.1.14)

Orthologs
  nocardicin-A epimerase (nocJ, K19105)

Cross-references
  RHEA: 22795
